Organism: Rattus norvegicus

Receptors in cell-cell communication lists:
1. Galr1 (Galanin receptor type 1): listed by ConnectomeDB2025; PMID 11481429, 11600206, 24517231, 7524088, 8617199, 9168941, 9722565, 9808667
2. Galr2 (Galanin receptor type 2): listed by ConnectomeDB2025; PMID 11600206, 24517231, 9480833, 9685625, 9722565, 9832121
3. Galr3 (Galanin receptor type 3): listed by ConnectomeDB2025; PMID 9722565, 9832121

Ligand: Gal
Protein name: Galanin peptides